MNXR199288: reaction in the MetaNetX namespace

Reaction: 18-hydroxynorfluorocurarine (MNXM1411770) = caracurine VII (MNXM746644)
Not balanced or not checked.
Compounds:
- 18-hydroxynorfluorocurarine (MNXM1411770; chebi:231652), C19H21N2O2, charge 1, SMILES O=CC1=C2NC3=CC=CC=C3[C@@]23CC[NH+]2C/C(=C/CO)[C@@H]1C[C@H]23
- caracurine VII (MNXM746644; chebi:141968), C19H22N2O2, charge 0, SMILES O[C@@H]1OCC=C2CN3CC[C@]45C6=CC=CC=C6N[C@H]4[C@H]1[C@H]2C[C@H]35

The same reaction in each source database:
- KEGG R13333: 18-Hydroxynorfluorocurarine <=> Wieland-Gumlich aldehyde
